S-adenosyl-L-methionine:[RbcL]-L-lysine N6-methyltransferase
KEGG reaction R05179

Equation:
3 S-Adenosyl-L-methionine + [Ribulose-1,5-bisphosphate carboxylase]-L-lysine + H+ <=> 3 S-Adenosyl-L-homocysteine + [Ribulose-1,5-bisphosphate carboxylase]-N6,N6,N6-trimethyl-L-lysine

Compounds:
- S-Adenosyl-L-methionine (C00019, C15H22N6O5S)
- S-Adenosyl-L-homocysteine (C00021, C14H20N6O5S)
- H+ (C00080, H)
- [Ribulose-1,5-bisphosphate carboxylase]-L-lysine (C06403, C7H13N3O2R2)
- [Ribulose-1,5-bisphosphate carboxylase]-N6,N6,N6-trimethyl-L-lysine (C06404, C10H20N3O2R2)

Substrate-product pairs:
- [Ribulose-1,5-bisphosphate carboxylase]-L-lysine / [Ribulose-1,5-bisphosphate carboxylase]-N6,N6,N6-trimethyl-L-lysine (RC01974)

Enzymes:
- [ribulose-bisphosphate carboxylase]-lysine N-methyltransferase (EC 2.1.1.127)

Orthologs:
- [ribulose-bisphosphate carboxylase]/[fructose-bisphosphate aldolase]-lysine N-methyltransferase (RBCMT, K00592): Arabidopsis LSMT-L

Cross-references:
- RHEA: 50999
